MNXR203824: reaction in the MetaNetX namespace

Reaction: N(4)-{beta-D-GlcNAc-(1->2)-alpha-D-Man-(1->3)-[beta-D-GlcNAc-(1->2)-alpha-D-Man-(1->6)]-beta-D-Man-(1->4)-beta-D-GlcNAc-(1->4)-beta-D-GlcNAc}-L-asparaginyl-[protein] + UDP-alpha-D-galactose = UDP + an N(4)-{beta-D-GlcNAc-(1->2)-alpha-D-Man-(1->3)-[beta-D-Gal-(1->4)-beta-D-GlcNAc-(1->2)-alpha-D-Man-(1->6)]-beta-D-Man-(1->4)-beta-D-GlcNAc-(1->4)-beta-D-GlcNAc}-L-asparaginyl-[protein]
Not balanced or not checked.

The same reaction in each source database:
- Rhea 83979: N(4)-{beta-D-GlcNAc-(1->2)-alpha-D-Man-(1->3)-[beta-D-GlcNAc-(1->2)-alpha-D-Man-(1->6)]-beta-D-Man-(1->4)-beta-D-GlcNAc-(1->4)-beta-D-GlcNAc}-L-asparaginyl-[protein] + UDP-alpha-D-galactose = an N(4)-{beta-D-GlcNAc-(1->2)-alpha-D-Man-(1->3)-[beta-D-Gal-(1->4)-beta-D-GlcNAc-(1->2)-alpha-D-Man-(1->6)]-beta-D-Man-(1->4)-beta-D-GlcNAc-(1->4)-beta-D-GlcNAc}-L-asparaginyl-[protein] + UDP + H(+)
